One subsystem of Recon3D flux-consistent model, a genome-scale metabolic model of Homo sapiens, version 3.01: 9 reactions and 10 genes.

reaction | equation | compartment | EC | gene rule | PMID
FAD Diphosphatase | Water + Flavin Adenine Dinucleotide Oxidized → 2 Proton + Flavin Mononucleotide + Adenosine Monophosphate | cytosol | 3.6.1.9 | ENPP1 or ENPP3 | 1315502
Acid Phosphatase (FMN) | Water + Flavin Mononucleotide → Orthophosphate + Riboflavin | cytosol | 3.1.3.2 | ACP1 or ACP1 or ACP1 or ACP3 or ACP6 or ACP5 | 8522318
Riboflavin Kinase | Adenosine Triphosphate + Riboflavin → Proton + Adenosine Diphosphate + Flavin Mononucleotide | cytosol | 2.7.1.26 | RFK | -
FMN Adenylyltransferase | Proton + Adenosine Triphosphate + Flavin Mononucleotide → Diphosphate + Flavin Adenine Dinucleotide Oxidized | cytosol | 2.7.7.2 | FLAD1 or FLAD1 | 16643857, 17049878
RE3347C | Proton + Nicotinamide Adenine Dinucleotide - Reduced + Flavin Adenine Dinucleotide Oxidized → Nicotinamide Adenine Dinucleotide + Flavin Adenine Dinucleotide Reduced | cytosol | 1.5.1.29 | - | 10620517
FAD Diphosphatase | Water + Flavin Adenine Dinucleotide Oxidized → 2 Proton + Adenosine Monophosphate + Flavin Mononucleotide | extracellular space | 3.6.1.18, 3.6.1.9 | ENPP1 | -
Ferroxidase | Oxygen + 4 Proton + 4 Iron (Fe2+) → 2 Water + 4 Iron (Fe3+) | cytosol | 1.16.3.1 | HEPH | -
5-Nucleotidase (dTMP) | Water + Nicotinamide Ribotide → Orthophosphate + N-Ribosylnicotinamide | cytosol | 3.1.3.35, 3.1.3.5, 3.1.3.89 | - | 21749716
FADH2:NADP+ Oxidoreductase | Proton + Nicotinamide Adenine Dinucleotide Phosphate - Reduced + Flavin Adenine Dinucleotide Oxidized → Nicotinamide Adenine Dinucleotide Phosphate + Flavin Adenine Dinucleotide Reduced | cytosol | 1.5.1.30 | BLVRB | 10620517

Subsystem: Vitamin B2 metabolism